A KEGG ortholog group

Reactions catalysed:
Retinoate + [Reduced NADPH---hemoprotein reductase] + Oxygen <=> all-trans-4-Hydroxyretinoic acid + [Oxidized NADPH---hemoprotein reductase] + H2O (R08392)

Pathways:
Retinol metabolism (map00830)
Metabolic pathways (map01100)

Functional classification:
KEGG Orthology (KO) > Brite Hierarchies > Protein families: metabolism > Cytochrome P450
Cytochrome P450 > Cytochrome P450, animal type > CYP2 family

This ortholog is cytochrome P450 family 2 subfamily W1.
KEGG ortholog K07423
Symbol: CYP2W1
EC: 1.14.14.-

Genes in model organisms:
Homo sapiens (human): CYP2W1
Mus musculus (house mouse): Cyp2w1
Rattus norvegicus (rat): Cyp2w1

References:
Karlgren M et al. Tumor-specific expression of the novel cytochrome P450 enzyme, CYP2W1. Biochem Biophys Res Commun 341:451-8 (2006) doi:10.1016/j.bbrc.2005.12.200
Zhao Y et al. Catalytic Activities of Tumor-Specific Human Cytochrome P450 CYP2W1 Toward Endogenous Substrates. Drug Metab Dispos 44:771-80 (2016) doi:10.1124/dmd.116.069633
